Organism: Bifidobacterium longum subsp. infantis (strain ATCC 15697 / DSM 20088 / JCM 1222 / NCTC 11817 / S12)

Member: tRNA (guanine-N(7)-)-methyltransferase, gene trmB (Blon_0537), UniProt B7GP38, EC 2.1.1.33
  guanosine(46) in tRNA + S-adenosyl-L-methionine = N(7)-methylguanosine(46) in tRNA + S-adenosyl-L-homocysteine [RHEA:42708]
  Evidence for the pathway: by sequence model

Pathway: N(7)-methylguanine-tRNA biosynthesis (trna modification) in Bifidobacterium longum subsp. infantis (strain ATCC 15697 / DSM 20088 / JCM 1222 / NCTC 11817 / S12).
